Organisms with evidence: Arabidopsis thaliana
Source: PlantCyc 17.0

Steps:
1. D-myo-inositol (1,3,4)-trisphosphate + ATP => H+ + D-myo-inositol (1,3,4,6)-tetrakisphosphate + ADP (EC 2.7.1.159)
   enzyme: inositol-1,3,4-trisphosphate 5/6-kinase [Arabidopsis thaliana], encoded by AT4G33770, AT2G43980
   enzyme: Ins(1,3,4)P3 6-kinase [Arabidopsis thaliana], encoded by AT5G16760; evidence: PMID 9126335. Note: The Arabidopsis thaliana gene AT5g16760 encodes a protein with Ins(1,3,4) 5-/6-kinase activity. AtIpk1 was recombinantly expressed in E.coli and purified to test its substrate specificity. The enzyme was shown to use Ins(1,3,4)P3 as a substrate to produce Ins(1,3,4,5)P4 and Ins(1,3,4,6)P4 in a 3:1 ratio. No evidence of the phosphorylation of Ins(1,4,5)P3, Ins(1,4)P2, Ins(1)P, Ins(2)P, Ins(3)P or cyclic Ins(1,2)P by the recombinant protein was found.
   enzyme: inositol-1,3,4-trisphosphate 5/6-kinase [Arabidopsis thaliana], encoded by AT4G08170; evidence: PMID 23595027
2. D-myo-inositol (1,3,4,6)-tetrakisphosphate + ATP => H+ + 1D-myo-inositol (1,2,3,4,6)-pentakisphosphate + ADP (EC 2.7.1)
   enzyme: polyphosphate 2-kinase [Arabidopsis thaliana], encoded by IPK1 (AT5G42810); evidence: PMID 16107538. Note: The Arabidopsis thaliana gene IPK1 encodes a protein with inositol polyphosphate 2-kinase activity. AtIpk1 was recombinantly expressed in E.coli and purified to test its substrate specificity. In the Arabidopsis thaliana atipk1-1 mutants containing a T-DNA insertion in the IPK1 gene, seed phytate (InsP6) levels are reduced by 83% of that of wild-type Arabidopsis plants. Interestingly, the levels of InsP6 precursors (InsP4 and InsP5) increased significantly leading to the production of a total amount of IPs similar to that of wild-type.
3. 1D-myo-inositol (1,2,3,4,6)-pentakisphosphate + ATP => H+ + phytate + ADP (EC 2.7.1.140)
   enzyme: polyphosphate 5-kinase [Arabidopsis thaliana], encoded by IPK2β (AT5G61760); evidence: PMID 16107538, 12226109. Note: The Arabidopsis thaliana gene IPK2β encodes a protein with inositol polyphosphate 6-/3-/5-kinase activity. AtIpk2β's 6-/3-kinase activity is predominant, and this enzyme was shown to convert Ins(1,4,5)P3 to Ins(1,3,4,5,6)P5, predominantly via an Ins(1,4,5,6)P4 intermediate. This enzyme was also shown to display a novel 5-kinase activity towards Ins(1,3,4,6)P4 and Ins(1,2,3,4,6)P5. The protein was recombinantly expressed in E.coli and purified to test its substrate specificity. The enzyme was also shown to restore inositol polyphosphate production and the temperature-sensitive growth of ipk2Δ yeast mutant lacking but not that of yeast mutants ipk1Δ or kcs1Δ.
   enzyme: polyphosphate 5-kinase [Arabidopsis thaliana], encoded by IPK2α (AT5G07370); evidence: PMID 16107538, 12226109. Note: The Arabidopsis thaliana gene IPK2α encodes a protein with inositol polyphosphate 6-/3-/5-kinase activity. AtIpk2α 6-/3-kinase activity is predominant, and this enzyme was shown to convert Ins(1,4,5)P3 to Ins(1,3,4,5,6)P5, predominantly via an Ins(1,4,5,6)P4 intermediate. This enzyme was also shown to display a novel 5-kinase activity towards Ins(1,3,4,6)P4 and Ins(1,2,3,4,6)P5. The protein was recombinantly expressed in E.coli and purified to test its substrate specificity. The enzyme was also shown to restore inositol polyphosphate production and the temperature-sensitive growth of ipk2Δ yeast mutant lacking but not that of yeast mutants ipk1Δ or kcs1Δ.
4. D-myo-inositol (1,3,4)-trisphosphate + ATP <=> H+ + D-myo-inositol (1,3,4,5)-tetrakisphosphate + ADP (EC 2.7.1.159)
   enzyme: inositol-1,3,4-trisphosphate 5/6-kinase [Arabidopsis thaliana], encoded by AT4G33770, AT2G43980
   enzyme: Ins(1,3,4)P3 5-kinase [Glycine max], gene not recorded
   enzyme: Ins(1,3,4)P3 5-kinase [Arabidopsis thaliana], encoded by AT5G16760; evidence: PMID 9126335. Note: The Arabidopsis thaliana gene AT5g16760 encodes a protein with Ins(1,3,4) 5-/6-kinase activity. AtIpk1 was recombinantly expressed in E.coli and purified to test its substrate specificity. The enzyme was shown to use Ins(1,3,4)P3 as a substrate to produce Ins(1,3,4,5)P4 and Ins(1,3,4,6)P4 in a 3:1 ratio. No evidence of the phosphorylation of Ins(1,4,5)P3, Ins(1,4)P2, Ins(1)P, Ins(2)P, Ins(3)P or cyclic Ins(1,2)P by the recombinant protein was found.
   enzyme: myo-inositol polyphosphate kinase [Zea mays], encoded by Ipk; evidence: PMID 12586875. Note: The activity of the myo-inositol polyphosphate kinase (ZmIpk) encoded by the Zea mays lpa2 gene was assessed by heterologous expression in E.coli. The purified recombinant protein was shown, in vitro, to catalyze the phosphorylation of Ins(1,3,4)P3, Ins(3,5,6)P3, Ins(3,4,5,6)P4 and Ins(1,2,5,6)P4. Although the protein is thought to possess a 1-kinase activity allowing the conversion of Ins(3,5,6)P3 and Ins(3,4,5,6)P4 into Ins(1,3,5,6)P4 and Ins(1,3,4,5,6)P5, respectively, the postulate remains to be confirmed by enantiomeric studies.
   enzyme: inositol-1,3,4-trisphosphate 5/6-kinase [Arabidopsis thaliana], encoded by AT4G08170; evidence: PMID 23595027
5. D-myo-inositol (1,3,4,5)-tetrakisphosphate + ATP => H+ + D-myo-inositol 1,3,4,5,6-pentakisphosphate + ADP (EC 2.7.1.151)
   enzyme: polyphosphate 6-kinase [Arabidopsis thaliana], encoded by IPK2β (AT5G61760); evidence: PMID 16107538, 12226109. Note: The Arabidopsis thaliana gene IPK2β encodes a protein with inositol polyphosphate 6-/3-/5-kinase activity. AtIpk2β's 6-/3-kinase activity is predominant, and this enzyme was shown to convert Ins(1,4,5)P3 to Ins(1,3,4,5,6)P5, predominantly via an Ins(1,4,5,6)P4 intermediate. This enzyme was also shown to display a novel 5-kinase activity towards Ins(1,3,4,6)P4 and Ins(1,2,3,4,6)P5. The protein was recombinantly expressed in E.coli and purified to test its substrate specificity. The enzyme was also shown to restore inositol polyphosphate production and the temperature-sensitive growth of ipk2Δ yeast mutant lacking but not that of yeast mutants ipk1Δ or kcs1Δ.
   enzyme: polyphosphate 6-kinase [Arabidopsis thaliana], encoded by IPK2α (AT5G07370); evidence: PMID 16107538, 12226109. Note: The Arabidopsis thaliana gene IPK2α encodes a protein with inositol polyphosphate 6-/3-/5-kinase activity. AtIpk2α 6-/3-kinase activity is predominant, and this enzyme was shown to convert Ins(1,4,5)P3 to Ins(1,3,4,5,6)P5, predominantly via an Ins(1,4,5,6)P4 intermediate. This enzyme was also shown to display a novel 5-kinase activity towards Ins(1,3,4,6)P4 and Ins(1,2,3,4,6)P5. The protein was recombinantly expressed in E.coli and purified to test its substrate specificity. The enzyme was also shown to restore inositol polyphosphate production and the temperature-sensitive growth of ipk2Δ yeast mutant lacking but not that of yeast mutants ipk1Δ or kcs1Δ.
6. D-myo-inositol (1,3,4,6)-tetrakisphosphate + ATP => H+ + D-myo-inositol 1,3,4,5,6-pentakisphosphate + ADP (EC 2.7.1.140)
   enzyme: polyphosphate 5-kinase [Arabidopsis thaliana], encoded by IPK2β (AT5G61760); evidence: PMID 16107538, 12226109. Note: The Arabidopsis thaliana gene IPK2β encodes a protein with inositol polyphosphate 6-/3-/5-kinase activity. AtIpk2β's 6-/3-kinase activity is predominant, and this enzyme was shown to convert Ins(1,4,5)P3 to Ins(1,3,4,5,6)P5, predominantly via an Ins(1,4,5,6)P4 intermediate. This enzyme was also shown to display a novel 5-kinase activity towards Ins(1,3,4,6)P4 and Ins(1,2,3,4,6)P5. The protein was recombinantly expressed in E.coli and purified to test its substrate specificity. The enzyme was also shown to restore inositol polyphosphate production and the temperature-sensitive growth of ipk2Δ yeast mutant lacking but not that of yeast mutants ipk1Δ or kcs1Δ.
   enzyme: polyphosphate 5-kinase [Arabidopsis thaliana], encoded by IPK2α (AT5G07370); evidence: PMID 16107538, 12226109. Note: The Arabidopsis thaliana gene IPK2α encodes a protein with inositol polyphosphate 6-/3-/5-kinase activity. AtIpk2α 6-/3-kinase activity is predominant, and this enzyme was shown to convert Ins(1,4,5)P3 to Ins(1,3,4,5,6)P5, predominantly via an Ins(1,4,5,6)P4 intermediate. This enzyme was also shown to display a novel 5-kinase activity towards Ins(1,3,4,6)P4 and Ins(1,2,3,4,6)P5. The protein was recombinantly expressed in E.coli and purified to test its substrate specificity. The enzyme was also shown to restore inositol polyphosphate production and the temperature-sensitive growth of ipk2Δ yeast mutant lacking but not that of yeast mutants ipk1Δ or kcs1Δ.
   follows step 1
7. ATP + D-myo-inositol 1,3,4,5,6-pentakisphosphate => ADP + phytate + H+ (EC 2.7.1.158)
   enzyme: polyphosphate 2-kinase [Arabidopsis thaliana], encoded by IPK1 (AT5G42810); evidence: PMID 16107538. Note: The Arabidopsis thaliana gene IPK1 encodes a protein with inositol polyphosphate 2-kinase activity. AtIpk1 was recombinantly expressed in E.coli and purified to test its substrate specificity. In the Arabidopsis thaliana atipk1-1 mutants containing a T-DNA insertion in the IPK1 gene, seed phytate (InsP6) levels are reduced by 83% of that of wild-type Arabidopsis plants. Interestingly, the levels of InsP6 precursors (InsP4 and InsP5) increased significantly leading to the production of a total amount of IPs similar to that of wild-type.
   enzyme: Ins(1,3,4,5,6)P5 2-kinase [Glycine max], gene not recorded; inhibited by potassium chloride, Ca2+; evidence: PMID 7961779. Note: This enzyme catalyzes the preferential conversion of Ins(1,3,4,5,6)P5 to InsP6 but can also utilize Ins(1,4,5,6)P4 as substrate. Mg2+ was shown to be essential yielding maximum activity at 4 mM. KCl acts as a strong inhibitor at 200 mM, although preliminary experiments showed that 50 mM gave optimal activity. This enzyme was purified from extracts of immature soybean seeds.
   follows step 5
8. D-myo-inositol (1,4,5)-trisphosphate + ATP => H+ + D-myo-inositol (1,4,5,6)-tetrakisphosphate + ADP (EC 2.7.1.151)
   enzyme: polyphosphate 6-kinase [Arabidopsis thaliana], encoded by IPK2β (AT5G61760); evidence: PMID 16107538, 12226109. Note: The Arabidopsis thaliana gene IPK2β encodes a protein with inositol polyphosphate 6-/3-/5-kinase activity. AtIpk2β's 6-/3-kinase activity is predominant, and this enzyme was shown to convert Ins(1,4,5)P3 to Ins(1,3,4,5,6)P5, predominantly via an Ins(1,4,5,6)P4 intermediate. This enzyme was also shown to display a novel 5-kinase activity towards Ins(1,3,4,6)P4 and Ins(1,2,3,4,6)P5. The protein was recombinantly expressed in E.coli and purified to test its substrate specificity. The enzyme was also shown to restore inositol polyphosphate production and the temperature-sensitive growth of ipk2Δ yeast mutant lacking but not that of yeast mutants ipk1Δ or kcs1Δ.
   enzyme: polyphosphate 6-kinase [Arabidopsis thaliana], encoded by IPK2α (AT5G07370); evidence: PMID 16107538, 12226109. Note: The Arabidopsis thaliana gene IPK2α encodes a protein with inositol polyphosphate 6-/3-/5-kinase activity. AtIpk2α 6-/3-kinase activity is predominant, and this enzyme was shown to convert Ins(1,4,5)P3 to Ins(1,3,4,5,6)P5, predominantly via an Ins(1,4,5,6)P4 intermediate. This enzyme was also shown to display a novel 5-kinase activity towards Ins(1,3,4,6)P4 and Ins(1,2,3,4,6)P5. The protein was recombinantly expressed in E.coli and purified to test its substrate specificity. The enzyme was also shown to restore inositol polyphosphate production and the temperature-sensitive growth of ipk2Δ yeast mutant lacking but not that of yeast mutants ipk1Δ or kcs1Δ.
9. D-myo-inositol (1,4,5,6)-tetrakisphosphate + ATP => H+ + D-myo-inositol 1,3,4,5,6-pentakisphosphate + ADP (EC 2.7.1.151)
   enzyme: polyphosphate 3-kinase [Arabidopsis thaliana], encoded by IPK2β (AT5G61760); evidence: PMID 16107538, 12226109. Note: The Arabidopsis thaliana gene IPK2β encodes a protein with inositol polyphosphate 6-/3-/5-kinase activity. AtIpk2β's 6-/3-kinase activity is predominant, and this enzyme was shown to convert Ins(1,4,5)P3 to Ins(1,3,4,5,6)P5, predominantly via an Ins(1,4,5,6)P4 intermediate. This enzyme was also shown to display a novel 5-kinase activity towards Ins(1,3,4,6)P4 and Ins(1,2,3,4,6)P5. The protein was recombinantly expressed in E.coli and purified to test its substrate specificity. The enzyme was also shown to restore inositol polyphosphate production and the temperature-sensitive growth of ipk2Δ yeast mutant lacking but not that of yeast mutants ipk1Δ or kcs1Δ.
   enzyme: polyphosphate 3-kinase [Arabidopsis thaliana], encoded by IPK2α (AT5G07370); evidence: PMID 16107538, 12226109. Note: The Arabidopsis thaliana gene IPK2α encodes a protein with inositol polyphosphate 6-/3-/5-kinase activity. AtIpk2α 6-/3-kinase activity is predominant, and this enzyme was shown to convert Ins(1,4,5)P3 to Ins(1,3,4,5,6)P5, predominantly via an Ins(1,4,5,6)P4 intermediate. This enzyme was also shown to display a novel 5-kinase activity towards Ins(1,3,4,6)P4 and Ins(1,2,3,4,6)P5. The protein was recombinantly expressed in E.coli and purified to test its substrate specificity. The enzyme was also shown to restore inositol polyphosphate production and the temperature-sensitive growth of ipk2Δ yeast mutant lacking but not that of yeast mutants ipk1Δ or kcs1Δ.
10. D-myo-inositol (1,4,5,6)-tetrakisphosphate + ATP => H+ + D-myo-inositol (1,2,4,5,6)-pentakisphosphate + ADP (EC 2.7.1)
   enzyme: polyphosphate 2-kinase [Arabidopsis thaliana], encoded by IPK1 (AT5G42810); evidence: PMID 16107538. Note: The Arabidopsis thaliana gene IPK1 encodes a protein with inositol polyphosphate 2-kinase activity. AtIpk1 was recombinantly expressed in E.coli and purified to test its substrate specificity. In the Arabidopsis thaliana atipk1-1 mutants containing a T-DNA insertion in the IPK1 gene, seed phytate (InsP6) levels are reduced by 83% of that of wild-type Arabidopsis plants. Interestingly, the levels of InsP6 precursors (InsP4 and InsP5) increased significantly leading to the production of a total amount of IPs similar to that of wild-type.
   enzyme: Ins(1,4,5,6)P4 2-kinase [Glycine max], gene not recorded; evidence: PMID 7961779. Note: This enzyme catalyzes the preferential conversion of Ins(1,3,4,5,6)P5 to InsP6 but can also utilize Ins(1,4,5,6)P4 as substrate. Mg2+ was shown to be essential yielding maximum activity at 4 mM. KCl acts as a strong inhibitor at 200 mM, although preliminary experiments showed that 50 mM gave optimal activity. This enzyme was purified from extracts of immature soybean seeds.
   follows step 8

Genes (8): AT4G33770, AT2G43980, AT5G16760, AT4G08170, IPK1, IPK2β, IPK2α, Ipk

Pathway name: superpathway of lipid-dependent phytate biosynthesis

Identifier: PWY-4765
Pathway class: Cyclitol Biosynthesis
Sub-pathways: lipid-dependent phytate biosynthesis II (via Ins(1,3,4)P₃); lipid-dependent phytate biosynthesis I (via Ins(1,4,5)P₃)
References: PMID 14568069, 16107538
